tazarotene
Homo sapiens, Comparative Toxicogenomics Database, MeSH C086827

Tazarotene results in increased activity of protein:
- CASP3 (PMID 16196285)
- STS (PMID 16178010)

Tazarotene results in increased expression of protein:
- BAX (PMID 16109552)

Tazarotene results in decreased expression of protein:
- BCL2 (PMID 16109552)

Tazarotene results in decreased activity of protein:
- KCNH2 (PMID 28551711)

Tazarotene results in increased expression of mRNA:
- SLC5A5 (PMID 16954431)

Tazarotene metabolite results in increased activity of protein:
- STS (PMID 16178010)

Interactions in context:
- [tazarotene co-treated with Retinoids] results in increased phosphorylation of and results in increased activity of MAPK1 protein (PMID 15383624)
- [tazarotene co-treated with Retinoids] results in increased phosphorylation of and results in increased activity of MAPK3 protein (PMID 15383624)
- tazarotene metabolite binds to and results in increased activity of RARB protein (PMID 16178010)
- tazarotene metabolite binds to and results in increased activity of RARG protein (PMID 16178010)
- [tazarotene co-treated with Retinoids] results in decreased phosphorylation of RB1 protein (PMID 15383624)
- Wortmannin inhibits the reaction [tazarotene results in increased activity of STS protein] (PMID 16178010)

Effects on cell and tissue processes:
- tazarotene results in increased apoptotic process, in Skin, Cell Line, Tumor (PMID 16109552)
- [tazarotene co-treated with Retinoids] results in decreased cell cycle, in HL-60 Cells (PMID 15383624)
- [Ro 23-7553 co-treated with tazarotene] results in increased cell differentiation, in Breast, Cell Line, Tumor (PMID 11519864)
- [tazarotene co-treated with Retinoids] results in increased cell differentiation, in HL-60 Cells (PMID 15383624)
- tazarotene results in increased cell differentiation, in Breast, Cell Line, Tumor (PMID 11519864)
